Relations of Homo sapiens ENHO in Comparative Toxicogenomics Database, through Pathway Commons
Pathway Commons computed the links between genes from records about chemicals. Many just mean that two genes share a chemical or a treatment in the cited papers.

ENHO has its expression controlled by NOG [PMID 27188386].
ENHO is affected by CGP 52608 [PMID 28238834]; N(alpha)-methyl-L-tryptophan [PMID 31054353]; S-(1,2-dichlorovinyl)-L-cysteine [PMID 35811015]; aflatoxin B1 [PMID 27153756]; aldehyde [PMID 25014914]; benzo[a]pyrene [PMID 27901495, 32234424]; bisphenol A [PMID 32156529, 36232920]; butanal [PMID 26079696]; cocaine [PMID 16710320]; dorsomorphin [PMID 27188386]; heroin [PMID 16710320]; lead(0) [PMID 28903495]; lipopolysaccharide [PMID 35811015]; pentanal [PMID 26079696]; phenylmercury acetate [PMID 26272509, 27188386]; propanal [PMID 26079696]; rotenone [PMID 29955902]; valproic acid [PMID 17963808, 23179753, 25979313, 27188386].
ENHO is in a complex with RORA.